Pathway: methanofuran biosynthesis
Organism: Methanosphaera stadtmanae (strain ATCC 43021 / DSM 3091 / JCM 11832 / MCB-3)

Class: Cofactor biosynthesis

Member: Probable L-tyrosine/L-aspartate decarboxylase, gene mfnA (Msp_0329), UniProt Q2NHY7, EC 4.1.1.11, 4.1.1.25
  L-tyrosine + H(+) = tyramine + CO2 [RHEA:14345]
  L-aspartate + H(+) = beta-alanine + CO2 [RHEA:19497]
  Cofactors: pyridoxal 5'-phosphate
  Evidence for the pathway: by sequence model
